hsa-let-7f-1-3p
Homo sapiens, miRTarBase

Content: experimentally tested microRNA to target interactions; genes are those of the organism named

Weak evidence from CLASH, PMID 23622248 (2):
HNRNPM, MECR

Weak evidence from HITS-CLIP, PMID 19536157 (3):
- C1orf52 (chromosome 1 open reading frame 52)
- NDUFAF7 (NADH:ubiquinone oxidoreductase complex assembly factor 7)
- ZNF546 (zinc finger protein 546)

Weak evidence from HITS-CLIP, PMID 23313552 (13):
- ALDH1A3 (aldehyde dehydrogenase 1 family member A3)
- ANAPC16 (anaphase promoting complex subunit 16)
- COPB2 (coat protein complex I subunit beta 2)
- ITGA3 (integrin subunit alpha 3)
- KLF10 (KLF transcription factor 10)
- MBNL1 (muscleblind like splicing regulator 1)
- MYOM2 (myomesin 2)
- RUFY2 (RUN and FYVE domain containing 2)
- SEMA4D (semaphorin 4D)
- SFT2D3 (SFT2 domain containing 3)
- SPAG9 (sperm associated antigen 9)
- TM4SF1 (transmembrane 4 L six family member 1)
- ZNF800 (zinc finger protein 800)

Weak evidence from HITS-CLIP, PMID 23706177 (2):
- DIP2A (DIP2 acetate--CoA ligase A)
- RS1 (retinoschisin 1)

Weak evidence from HITS-CLIP, PMID 23824327 (14):
- RUVBL2 (RuvB like AAA ATPase 2)
- ZNF585A (zinc finger protein 585A)
- CD99 (CD99 molecule (Xg blood group))
- GREM1 (gremlin 1, DAN family BMP antagonist)
- POLA2 (DNA polymerase alpha 2, accessory subunit)
- PAPOLG (poly(A) polymerase gamma)
- MSH6 (mutS homolog 6)
- PHKA1 (phosphorylase kinase regulatory subunit alpha 1)
- AFAP1 (actin filament associated protein 1)
- GPRIN3 (GPRIN family member 3)
- BRPF3 (bromodomain and PHD finger containing 3)
- USF3 (upstream transcription factor family member 3)
- PURA (purine rich element binding protein A)
- DUSP6 (dual specificity phosphatase 6)

Weak evidence from HITS-CLIP, PMID 27418678 (2):
- CNKSR2 (connector enhancer of kinase suppressor of Ras 2)
- LANCL3 (LanC like family member 3)

Weak evidence from PAR-CLIP, HITS-CLIP, PMID 21572407 (1):
GABRG1

Weak evidence from PAR-CLIP, PMID 20371350 (16):
- WNK1 (WNK lysine deficient protein kinase 1)
- TTC33 (tetratricopeptide repeat domain 33)
- TES (testin LIM domain protein)
- PGGT1B (protein geranylgeranyltransferase type I subunit beta)
- DLX2 (distal-less homeobox 2)
- HMGB2 (high mobility group box 2)
- CSTF2 (cleavage stimulation factor subunit 2)
- RNF11 (ring finger protein 11)
- GSK3B (glycogen synthase kinase 3 beta)
- RPS16 (ribosomal protein S16)
- NOLC1 (nucleolar and coiled-body phosphoprotein 1)
- ZNF181 (zinc finger protein 181)
- KANSL1L (KAT8 regulatory NSL complex subunit 1 like)
- MRPL35 (mitochondrial ribosomal protein L35)
- EIF4A2 (eukaryotic translation initiation factor 4A2)
- MDM2 (MDM2 proto-oncogene)

Weak evidence from PAR-CLIP, PMID 21572407 (18):
- ZNF264 (zinc finger protein 264)
- SYF2 (SYF2 pre-mRNA splicing factor)
- AASDHPPT (aminoadipate-semialdehyde dehydrogenase-phosphopantetheinyl transferase)
- TOR1AIP2 (torsin 1A interacting protein 2)
- ACP1 (acid phosphatase 1)
- RBM12B (RNA binding motif protein 12B)
- PCTP (phosphatidylcholine transfer protein)
- SLC35A5 (solute carrier family 35 member A5)
- HBP1 (HMG-box transcription factor 1)
- MGAT4C (MGAT4 family member C)
- VEZF1 (vascular endothelial zinc finger 1)
- RORA (RAR related orphan receptor A)
- SIPA1L2 (signal induced proliferation associated 1 like 2)
- ZNF136 (zinc finger protein 136)
- DSG2 (desmoglein 2)
- CDKN1B (cyclin dependent kinase inhibitor 1B)
- NCOA7 (nuclear receptor coactivator 7)
- SLC16A14 (solute carrier family 16 member 14)

Weak evidence from PAR-CLIP, PMID 22012620 (9):
- ABCC4 (ATP binding cassette subfamily C member 4 (PEL blood group))
- ALG10B (ALG10 alpha-1,2-glucosyltransferase B)
- BRI3BP (BRI3 binding protein)
- LDLR (low density lipoprotein receptor)
- OCIAD1 (OCIA domain containing 1)
- PPIL3 (peptidylprolyl isomerase like 3)
- PPP1R10 (protein phosphatase 1 regulatory subunit 10)
- TP53INP1 (tumor protein p53 inducible nuclear protein 1)
- ZNF256 (zinc finger protein 256)

Weak evidence from PAR-CLIP, PMID 22100165 (1):
HAT1

Weak evidence from PAR-CLIP, PMID 22291592 (2):
- ACVR2B (activin A receptor type 2B)
- BTG1 (BTG anti-proliferation factor 1)

Weak evidence from PAR-CLIP, PMID 23446348 (15):
CREB1, FZD5, ADH1B, E2F8, SENP1, UBXN2B, MYADM, WEE1, LCOR, KLHL15, ASB11, ARID1B, PHF8, ZNF652, NRBF2

Weak evidence from PAR-CLIP, PMID 23592263 (9):
- SHOC2 (SHOC2 leucine rich repeat scaffold protein)
- MSMO1 (methylsterol monooxygenase 1)
- SEC24A (SEC24 homolog A, COPII component)
- SRI (sorcin)
- MTFR1 (mitochondrial fission regulator 1)
- IRF2BP2 (interferon regulatory factor 2 binding protein 2)
- CREBRF (CREB3 regulatory factor)
- ARAP2 (ArfGAP with RhoGAP domain, ankyrin repeat and PH domain 2)
- PPIL4 (peptidylprolyl isomerase like 4)

Weak evidence from PAR-CLIP, PMID 24398324 (1):
CREBZF

Weak evidence from PAR-CLIP, PMID 26701625 (3):
- HNRNPU (heterogeneous nuclear ribonucleoprotein U)
- EN1 (engrailed homeobox 1)
- SGMS1 (sphingomyelin synthase 1)

Weak evidence from PAR-CLIP, PMID 27292025 (2):
LUZP1 SMAD2

Weak evidence from qRT-PCR, PMID 25815883 (1):
MYBPC3
